Pathway figure: Overall biosynthetic pathway from lanosterol to ergosterol (ERG) showing functional aspects of different sterols (A) and C24-methylation reaction scheme showing conversion of Δ24-substrate to a kill or turnover methyl product (B)
Paper: Fluorinated Sterols are Suicide Inhibitors of Ergosterol Biosynthesis and Growth in Trypanosoma brucei. David J. Leaver, et al. Chem Biol. ;22(10):1374-1383. PMC4624405, F1

Caption: Overall biosynthetic pathway from lanosterol to ergosterol (ERG) showing functional aspects of different sterols (A) and C24-methylation reaction scheme showing conversion of Δ24-substrate to a kill or turnover methyl product (B). Formation of these alternative outcomes requires preliminary formation of a C24-methyl high energy intermediate (HEI) cation. 26-Fluorolanosterol, 26FL.
